Akr1c12 (MGI:MGI:1351661)
GO-CAM causal activity model. Organism: Mus musculus.

Annotated activities:
- Akr1c12 has alcohol dehydrogenase (NADP+) activity [sequence similarity: PMID 10526179]
- Akr1c12 acts causally upstream of or within xenobiotic metabolic process [author statement supported by traceable reference: PMID 10526179]